N3-Methylcytosine-32-tRNA-Sers (cpd36363) in ModelSEED biochemistry

formula C10H14N3O11P2R2, charge -1; SMILES *OP(=O)([O-])OC[C@H]1O[C@@H](n2ccc(N)[n+](C)c2=O)[C@H](O)[C@@H]1OP(=O)([O-])O*

Synonyms: 3-methylcytosine in RNA; an N3-methylcytosine in RNA; an N3-methylcytosine32 in tRNASer; an N3-methylcytosine in mRNA; an N3-methylcytosine in tRNA

MetaCyc MRNAS-WITH-N3-METHYLCYTOSINE, N3-METHYLCYTOSINE-RNA, N3-Methylcytosine-32-tRNA-Sers

Formed in:
- S-Adenosyl-L-methionine + 16S-rRNA-cytidine1402 <=> S-Adenosyl-homocysteine + N3-Methylcytosine-32-tRNA-Sers (rxn45093, EC 2.1.1.268)
Consumed in:
- O2 + 2-Oxoglutarate + N3-Methylcytosine-32-tRNA-Sers <=> CO2 + Succinate + Formaldehyde + H+ + 16S-rRNA-cytidine1402 (rxn60729)